Reaction catalysed:
- L-5-carboxymethylhydantoin + H2O = N-carbamoyl-L-aspartate + H(+)
Rhea reactions: L-5-carboxymethylhydantoin + H2O = N-carbamoyl-L-aspartate + H(+) (RHEA:12028)

This is EC 3.5.2.4, carboxymethylhydantoinase.
Class: Hydrolases (EC 3.-.-.-) > Acting on carbon-nitrogen bonds, other than peptide bonds (EC 3.5.-.-) > In cyclic amides (EC 3.5.2.-)
